L-histidine biosynthesis in Buchnera aphidicola subsp. Diuraphis noxia

Class: Amino-acid biosynthesis

Sub-pathway: L-histidine from 5-phospho-alpha-D-ribose 1-diphosphate
Step 1 of 9: ATP phosphoribosyltransferase, gene hisG, UniProt Q9RQ89, EC 2.4.2.17
  1-(5-phospho-beta-D-ribosyl)-ATP + diphosphate = 5-phospho-alpha-D-ribose 1-diphosphate + ATP [RHEA:18473]
  Cofactors: Mg(2+)
  Regulation: Feedback inhibited by histidine.
  Location: Cytoplasm
  Function: Catalyzes the condensation of ATP and 5-phosphoribose 1-diphosphate to form N'-(5'-phosphoribosyl)-ATP (PR-ATP). Has a crucial role in the pathway because the rate of histidine biosynthesis seems to be controlled primarily by regulation of HisG enzymatic activity.
  Evidence for the pathway: by sequence model
Step 5 of 9: Imidazole glycerol phosphate synthase subunit HisH, gene hisH, UniProt Q84I56, EC 4.3.2.10, 3.5.1.2
  5-[(5-phospho-1-deoxy-D-ribulos-1-ylimino)methylamino]-1-(5-phospho-beta-D-ribosyl)imidazole-4-carboxamide + L-glutamine = D-erythro-1-(imidazol-4-yl)glycerol 3-phosphate + 5-amino-1-(5-phospho-beta-D-ribosyl)imidazole-4-carboxamide + L-glutamate + H(+) [RHEA:24793]
  L-glutamine + H2O = L-glutamate + NH4(+) [RHEA:15889]
  Location: Cytoplasm
  Function: IGPS catalyzes the conversion of PRFAR and glutamine to IGP, AICAR and glutamate. The HisH subunit catalyzes the hydrolysis of glutamine to glutamate and ammonia as part of the synthesis of IGP and AICAR. The resulting ammonia molecule is channeled to the active site of HisF (By similarity).
Step 7 of 9: Histidinol-phosphate aminotransferase, gene hisC, UniProt Q84I53, EC 2.6.1.9
  L-histidinol phosphate + 2-oxoglutarate = 3-(imidazol-4-yl)-2-oxopropyl phosphate + L-glutamate [RHEA:23744]
  Cofactors: pyridoxal 5'-phosphate
  Evidence for the pathway: by sequence model
Step 9 of 9: Histidinol dehydrogenase, gene hisD, UniProt Q9RQ88, EC 1.1.1.23
  L-histidinol + 2 NAD(+) + H2O = L-histidine + 2 NADH + 3 H(+) [RHEA:20641]
  Cofactors: Zn(2+)
